Scheme of functional relationship between T
VEGF Production Is Regulated by the AKT/ERK1/2 Signaling Pathway and Controls the Proliferation of Toxoplasma gondii in ARPE-19 Cells. Juan-Hua Quan, et al. Front Cell Infect Microbiol. 2020;10:184. PMC7216739, F10

Scheme of functional relationship between T. gondii, VEGF and PI3K/MAPK signaling pathways in the parasite infected ARPE-19 cell.

Possible Homo sapiens genes, matched automatically to the figure's text: VEGFD, VEGFB, PGF, VEGFA, VEGFC, FLT1, FLT4, KDR, PIK3CA, PIK3CG, PIK3R3, PIK3R4, PIK3CB, PIK3CD, PIK3R5, PIK3R6, HMOX1, AKT2, AKT3, AKT1, MAPK3, MAPK1, HIF1A
